EC 2.3.2.B8: E2:E3 ubiquitin transferase (BRENDA)
Reaction: S-ubiquitinyl-[ubiquitin-carrier protein E2]-L-cysteine + [HECT-E3-ubiquitin-carrier protein]-L-cysteine = [ubiquitin-carrier protein E2]-L-cysteine + S-ubiquitinyl-[HECT-E3-ubiquitin-carrier protein]-L-cysteine
Class: Transferases > Acyltransferases > Aminoacyltransferases
Synonyms: E2-E3 ligase, E3 HECT, E3 ubiquitin-protein ligase, Itch, UbcH5, UbcH5B-ubiquitin-HECT NEDD4L complex, UbcH6, UbcM3, UBE2D1, UBE2E1

Protein:
- Homo sapiens [Schumacher 2013, Banka 2015]
- Itch (Q8C863); Mus musculus [Riling 2015, Zhu 2017]
- ITCH (Q96J02); Homo sapiens [Zhu 2017]
- UBE2D1 (P51668) (isoform UbcH5); Homo sapiens [Nuber 1999]
- UBE2D2 (P62837), NEDD4L (Q96PU5); Homo sapiens [Kamadurai 2009]
- Ube2e1 (P52482) (isoform UbcM3); Mus musculus [Nuber 1999]

Reaction and mechanism:
- S-ubiquitinyl-[ubiquitin-carrier protein E2]-L-cysteine + [HECT-E3-ubiquitin-carrier protein]-L-cysteine = [ubiquitin-carrier protein E2]-L-cysteine + S-ubiquitinyl-[HECT-E3-ubiquitin-carrier protein]-L-cysteine (the 40 kDa C-terminal HET domain binds a reactive thioester-linked E2-ubiquitin covalent-linked complex. The ubiqiutin is transferred from the E2 catalytic cysteine to the HECT domain catalytic cysteine via a transthiolation reaction); Homo sapiens [Kamadurai 2009]

Natural substrates and products:
- S-ubiquitinyl-[ubiquitin-carrier protein E2]-L-cysteine + [HECT-E3-ubiquitin-carrier protein]-L-cysteine -> [ubiquitin-carrier protein E2]-L-cysteine + S-ubiquitinyl-[HECT-E3-ubiquitin-carrier protein]-L-cysteine; Mus musculus, Homo sapiens [Riling 2015, Schumacher 2013, Banka 2015]

Substrates and products:
- the N-terminal extension of Ube2E1 undergoes intramolecular auto-ubiquitination. This self-ubiquitination activity is enhanced in the presence of interacting RING E3 ligases like RNF4 and results in a progressive attenuation of the E2 activity toward substrate/E3 modification; Homo sapiens [Banka 2015]
- the enzyme is autoinhibited by an intramolecular interaction between its HECT (homologous to the E6-AP carboxy terminus domain) and two central WW domains. Ndfip1 binds these WW domains to release the HECT, allowing trans-thiolation and enzyme catalytic activity; Mus musculus [Riling 2015]
- the full-length UBE2E proteins primarily promote protein monoubiquitylation, whereas the core UBC domain of each can efficiently build polyubiquitin chains; Homo sapiens [Schumacher 2013]
- [ubiquitin-carrier protein UbcH5]-S-ubiquitinyl-L-cysteine + [HECT-E3-ubiquitin-carrier protein E6-AP]-L-cysteine -> [ubiquitin-carrier protein UbcH5]-L-cysteine + [HECT-E3-ubiquitin-carrier protein E6-AP]-S-ubiquitinyl-L-cysteine (a region of isoform UbcH5 encompassing the catalytic site cysteine residue is critical for its ability to interact with E3 enzymes E6-AP and RSP5. Of particular importance is a phenylalanine residue at position 62 of UbcH5 that is conserved among the members of the UBC4/UBC5 subfamily but is not present in any of the other known E2s); Homo sapiens [Nuber 1999]
- [ubiquitin-carrier protein UbcH5]-S-ubiquitinyl-L-cysteine + [HECT-E3-ubiquitin-carrier protein Rsp5]-L-cysteine -> [ubiquitin-carrier protein UbcH5]-L-cysteine + [HECT-E3-ubiquitin-carrier protein Rsp5]-S-ubiquitinyl-L-cysteine (a region of isoform UbcH5 encompassing the catalytic site cysteine residue is critical for its ability to interact with E3 enzymes E6-AP and RSP5. Of particular importance is a phenylalanine residue at position 62 of UbcH5 that is conserved among the members of the UBC4/UBC5 subfamily but is not present in any of the other known E2s); Homo sapiens [Nuber 1999]
- S-ubiquitinyl-[ubiquitin-carrier protein E2]-L-cysteine + [HECT-E3-ubiquitin-carrier protein cIAP2]-L-cysteine -> [ubiquitin-carrier protein E2]-L-cysteine + S-ubiquitinyl-[HECT-E3-ubiquitin-carrier protein cIAP2]-L-cysteine; Homo sapiens [Schumacher 2013]

Function:
- physiological function (itch ligase activities are controlled via autoinhibition. Aberrant activation of Itch leads to migration defects of cortical neurons during development); Mus musculus [Zhu 2017]
- physiological function (part of the E1-E2-E3 ubiquitin conjugation cascade. The E2-ubiquitin covalent complex interacts with an E3 (HECT) for ubiquitin transfer. Ubiquitin is transferred to the acceptor cysteine of the C-lobe of the HECT domain); Homo sapiens [Kamadurai 2009]

Variants:
- generation of chimeric E2 enzymes consisting of different parts of human UbcH5 and murine UbcM3. Chimera consist of the N-terminal 62 amino acids of UbcH5 fused to the C-terminal 85 amino acids of UbcM3 and of the N-terminal 108 amino acids of UbcM3 fused to the C-terminal 85 amino acids of UbcH5, respectively. The ability to interact with E3 enzyme E6-AP maps to the C-terminal 85 amino acids of UbcH5; Mus musculus [Nuber 1999]
- generation of chimeric E2 enzymes consisting of different parts of human UbcH5 and murine UbcM3. Chimera consist of the N-terminal 62 amino acids of UbcH5 fused to the C-terminal 85 amino acids of UbcM3 and of the N-terminal 108 amino acids of UbcM3 fused to the C-terminal 85 amino acids of UbcH5, respectively. The ability to interact with E3 enzyme E6-AP maps to the C-terminal 85 amino acids of UbcH5 and particularly to a phenylalanine residue at position 62 of UbcH5 that is conserved among the members of the UBC4/UBC5 subfamily but is not present in any of the other known E2 enzymes; Homo sapiens [Nuber 1999]
- R600A (this HECT-domain mutant is inactive); Mus musculus [Riling 2015]
- S68A (the mutant shows wild type activity); Homo sapiens [Schumacher 2013]
- Y763A (this HECT-domain mutant is inactive); Mus musculus [Riling 2015]

Subunits:
- x * 100000, SDS-PAGE; Mus musculus [Riling 2015]
- monomer (1 * 21400, calculated from amino acid sequence); Homo sapiens [Schumacher 2013]
- monomer (1 * 22400, SEC-MALS analysis); Homo sapiens [Schumacher 2013]

Molecular weight:
- 100000 Da (x * 100000, SDS-PAGE); Mus musculus [Riling 2015]
- 21400 Da (1 * 21400, calculated from amino acid sequence); Homo sapiens [Schumacher 2013]
- 22400 Da (1 * 22400, SEC-MALS analysis); Homo sapiens [Schumacher 2013]

Crystal structure:
- determination of the crystal of a complex between the HECT domain NEDD4L and the E2 UbcH5B bearing a covantly-linked ubiquitin at its active site to gain insights of the ubiquitin transfer from an associated E2 to the acceptor cysteine in the HECT domain C-lobe. HECT contains is bilobed, consists of N-terminal N-lobe and C-terminal C-lobe. The C-lobe is essential for the E2-to-E3 ubiquitin transfer and the N-lobe is essential for the the further protein substrate processivity, the transfer of the ubiquitin from E3 to the substrate; Homo sapiens [Kamadurai 2009]
- the WW domains proceeding the catalytic HECT domain play an inhibitory role by binding directly to HECT. The WW2 domain and a following linker allosterically lock HECT in an inactive state inhibiting E2-E3 transthiolation. Binding of the Ndfip1 adaptor or JNK1-mediated phosphorylation relieves the auto-inhibition of Itch in a WW2-dependent manner; Homo sapiens [Zhu 2017]

Cloning:
- expressed in Escherichia coli BL21(DE3) and HEK-293T cells; Mus musculus [Riling 2015]

Purification:
- Ni-NTA column chromatography or glutathione Sepharose column chromatography and gel filtration; Mus musculus [Riling 2015]

Names used:
- E2-E3 ligase; Mus musculus [Riling 2015]
- E3 HECT; Homo sapiens [Kamadurai 2009]
- E3 ubiquitin-protein ligase; Homo sapiens [Kamadurai 2009]
- E3 ubiquitin-protein ligase Itchy homolog; Mus musculus, Homo sapiens [Zhu 2017]
- Itch; Mus musculus, Homo sapiens [Riling 2015, Zhu 2017]
- UbcH5; Homo sapiens [Nuber 1999]
- UbcH5B-ubiquitin-HECT NEDD4L complex; Homo sapiens [Kamadurai 2009]
- UbcH6; Homo sapiens [Schumacher 2013, Banka 2015]
- UbcM3; Mus musculus [Nuber 1999]
- UBE2D1; Homo sapiens [Nuber 1999]
- UBE2E1; Mus musculus, Homo sapiens [Nuber 1999, Schumacher 2013, Banka 2015]

References:
[Nuber 1999] Nuber, U.; Scheffner, M. Identification of determinants in E2 ubiquitin-conjugating enzymes required for hect E3 ubiquitin-protein ligase interaction (1999), J. Biol. Chem., 274, 7576-7582.
[Kamadurai 2009] Kamadurai, H.B.; Souphron, J.; Scott, D.C.; Duda, D.M.; Miller, D.J.; Stringer, D.; Piper, R.C.; Schulman, B.A. Insights into ubiquitin transfer cascades from a structure of a UbcH5B approximately ubiquitin-HECT(NEDD4L) complex (2009), Mol. Cell., 36, 1095-1102.
[Riling 2015] Riling, C.; Kamadurai, H.; Kumar, S.; OLeary, C.E.; Wu, K.P.; Manion, E.E.; Ying, M.; Schulman, B.A.; Oliver, P.M. Itch WW domains inhibit its E3 ubiquitin ligase activity by blocking E2-E3 ligase trans-thiolation (2015), J. Biol. Chem., 290, 23875-23887.
[Schumacher 2013] Schumacher, F.R.; Wilson, G.; Day, C.L. The N-terminal extension of UBE2E ubiquitin-conjugating enzymes limits chain assembly (2013), J. Mol. Biol., 425, 4099-4111.
[Banka 2015] Banka, P.A.; Behera, A.P.; Sarkar, S.; Datta, A.B. RING E3-catalyzed E2 self-ubiquitination attenuates the activity of Ube2E ubiquitin-conjugating enzymes (2015), J. Mol. Biol., 427, 2290-2304.
[Zhu 2017] Zhu, K.; Shan, Z.; Chen, X.; Cai, Y.; Cui, L.; Yao, W.; Wang, Z.; Shi, P.; Tian, C.; Lou, J.; Xie, Y.; Wen, W. Allosteric auto-inhibition and activation of the Nedd4 family E3 ligase Itch (2017), EMBO Rep., 18, 1618-1630 .